pyrazolanthrone
Chlorocebus aethiops, Comparative Toxicogenomics Database, MeSH C432165

Effects on cell and tissue processes:
- pyrazolanthrone inhibits the reaction [fumonisin B1 results in increased cell death], in Kidney, Cell Line (PMID 25925693)
